Organism: Homo sapiens

Complexes listed under this subunit:
1. [this subunit] x4 [PDB; PDB:7pls, PDB:7pm4]

Subunit: FUCA1